Reaction class: C1a-C1y:*+*-O1a+O2x:C8y-C1y; C4a-C1b:O4a+*-*+O2b:C8y-C1y; C8y-C1y:*-*:C8y+C8y+O1a-C1y+C1y+O1a; C8y-C1y:C8y+*-*+O2x:C4a+C8y-C1b+C1y; C8y-C1y:N5x+*-*+O1a:C1a+C8y-C1y+C1y
KEGG reaction class RC03049 (atom-type changes at the reaction centre, the different atoms and the matched atoms)

Substrate-product pairs
* Pyridoxal phosphate / D-Ribose 5-phosphate

Reactions
* D-Ribose 5-phosphate + D-Glyceraldehyde 3-phosphate + Ammonia <=> Pyridoxal phosphate + 4 H2O + Orthophosphate (R10088)
* D-Ribose 5-phosphate + D-Glyceraldehyde 3-phosphate + L-Glutamine <=> Pyridoxal phosphate + L-Glutamate + 3 H2O + Orthophosphate (R10089)

Pathways
* Vitamin B6 metabolism (rn00750)
* Metabolic pathways (rn01100)
* Biosynthesis of cofactors (rn01240)

Orthologs
* pyridoxal 5'-phosphate synthase pdxS subunit [EC:4.3.3.6] (K06215)
* pyridoxal 5'-phosphate synthase pdxT subunit [EC:4.3.3.6] (K08681)
